OptFlux repository model iOG654: Arginine and proline metabolism
Organism: Natronomonas pharaonis
20 reactions.
The model file names no subsystems; reactions are grouped by the subsystem or pathway that their identifiers have in BiGG, VMH, KEGG or MetaCyc, so a group may be only a fragment of its pathway.

1. Creatinine amidohydrolase (R01884)
   Creatinine + H2O <=> Creatine  (intracellular)

2. L-Arginine carboxy-lyase (R00566)
   L-Arginine + H+ <=> Agmatine + CO2  (intracellular)

3. Agmatine amidinohydrolase (R01157)
   Agmatine + H2O <=> Putrescine + Urea  (intracellular)

4. 1.14.13.39 (R00557)
   L-Arginine + Oxygen + NADPH => Nitric oxide + L-Citrulline + NADP+ + 3 H+  (intracellular)

5. Carbamoyl-phosphate:L-ornithine carbamoyltransferase (R01398)
   Carbamoyl phosphate + L-Ornithine <=> Orthophosphate + L-Citrulline + H+  (intracellular)

6. N2-Acetyl-L-ornithine:2-oxoglutarate aminotransferase (R02283)
   N-Acetylornithine + 2-Oxoglutarate <=> N-Acetyl-L-glutamate 5-semialdehyde + L-Glutamate  (intracellular)

7. L-Ornithine:2-oxo-acid aminotransferase (R00667)
   L-Ornithine + 2-Oxoglutarate <=> L-Glutamate 5-semialdehyde + L-Glutamate  (intracellular)

8. Acetyl-CoA:L-glutamate N-acetyltransferase (R00259)
   Acetyl-CoA + L-Glutamate => CoA + N-Acetyl-L-glutamate + H+  (intracellular)

9. ATP:N-acetyl-L-glutamate 5-phosphotransferase (R02649)
   ATP + N-Acetyl-L-glutamate => ADP + N-Acetyl-L-glutamate 5-phosphate  (intracellular)

10. N-Acetyl-L-glutamate-5-semialdehyde:NADP+ 5-oxidoreductase (R03443)
   N-Acetyl-L-glutamate 5-semialdehyde + Orthophosphate + NADP+ <=> N-Acetyl-L-glutamate 5-phosphate + NADPH + H+  (intracellular)

11. ATP:L-glutamate 5-phosphotransferase (R00239)
   ATP + L-Glutamate => ADP + L-Glutamyl 5-phosphate  (intracellular)

12. L-Glutamate-5-semialdehyde:NADP+ 5-oxidoreductase (phosphorylationg) (R03313)
   L-Glutamyl 5-phosphate + NADPH + H+ <=> L-Glutamate 5-semialdehyde + Orthophosphate + NADP+  (intracellular)

13. - (R03314)
   L-Glutamate 5-semialdehyde <=> (S)-1-Pyrroline-5-carboxylate + H2O + H+  (intracellular)

14. L-Proline:NADP+ 5-oxidoreductase (R01251)
   (S)-1-Pyrroline-5-carboxylate + NADPH + 2 H+ <=> L-Proline + NADP+  (intracellular)

15. L-Proline:NAD+ 5-oxidoreductase (R01248)
   (S)-1-Pyrroline-5-carboxylate + NADH + 2 H+ <=> L-Proline + NAD+  (intracellular)

16. N-Methylimidazolidine-2,4-dione amidohydrolase (ATP-hydrolysing) (R03187)
   ATP + N-Methylhydantoin + 2 H2O => ADP + Orthophosphate + N-Carbamoylsarcosine + 2 H+  (intracellular)

17. N-Carbamoylsarcosine amidohydrolase (R01563)
   N-Carbamoylsarcosine + H2O + H+ => Sarcosine + CO2 + NH3  (intracellular)

18. 4-Guanidinobutanamide amidohydrolase (R03180)
   4-Guanidinobutanamide + H2O <=> 4-Guanidinobutanoate + NH3 + H+  (intracellular)

19. N2-Acetyl-L-ornithine amidohydrolase (R00669)
   N-Acetylornithine + H2O => Acetate + L-Ornithine  (intracellular)

20. L-Ornithine ammonia-lyase(cyclizing) (R00671)
   L-Ornithine => L-Proline + NH3 + H+  (intracellular)